Curated lipid reactions of one Homo sapiens enzyme (SwissLipids):

1. reduced-[NADPH--hemoprotein reductase] + O2 + cholesterol => H+ + H2O + 4beta-hydroxycholesterol + oxidized-[NADPH--hemoprotein reductase] (RHEA:46129)
2. O2 + cholesterol + reduced-[NADPH--hemoprotein reductase] => oxidized-[NADPH--hemoprotein reductase] + (22R)-22-hydroxycholesterol + H2O + H+ (RHEA:46141)
3. O2 + cholesterol + reduced-[NADPH--hemoprotein reductase] => H2O + (24R)-cholest-5-ene-3beta,24-diol + oxidized-[NADPH--hemoprotein reductase] + H+ (RHEA:46145)
4. O2 + testosterone + reduced-[NADPH--hemoprotein reductase] => 6beta-hydroxytestosterone + H2O + H+ + oxidized-[NADPH--hemoprotein reductase] (RHEA:46297)
5. O2 + progesterone + reduced [NADPH—hemoprotein reductase] => 6β-hydroxyprogesterone + H+ + H2O + oxidized [NADPH—hemoprotein reductase] (RHEA:47253)
6. androst-4-ene-3,17-dione + O2 + reduced [NADPH—hemoprotein reductase] => 6β-hydroxyandrost-4-ene-3,17-dione + H+ + H2O + oxidized [NADPH—hemoprotein reductase] (RHEA:47257)
7. O2 + progesterone + reduced [NADPH—hemoprotein reductase] => 16α-hydroxyprogesterone + H+ + H2O + oxidized [NADPH—hemoprotein reductase] (RHEA:47261)
8. 17beta-estradiol + O2 + reduced-[NADPH--hemoprotein reductase] => H2O + 2-hydroxy-17beta-estradiol + oxidized-[NADPH--hemoprotein reductase] + H+ (RHEA:47213)
9. O2 + 17beta-estradiol + reduced-[NADPH--hemoprotein reductase] => H2O + 4-hydroxy-17beta-estradiol + oxidized-[NADPH--hemoprotein reductase] + H+ (RHEA:47281)
10. O2 + estrone + reduced-[NADPH--hemoprotein reductase] => 2-hydroxyestrone + H2O + H+ + oxidized-[NADPH--hemoprotein reductase] (RHEA:47209)
11. estrone + O2 + reduced-[NADPH--hemoprotein reductase] => H2O + 4-hydroxyestrone + oxidized-[NADPH--hemoprotein reductase] + H+ (RHEA:47293)
12. estrone + O2 + reduced-[NADPH--hemoprotein reductase] => H2O + 16alpha-hydroxyestrone + oxidized-[NADPH--hemoprotein reductase] + H+ (RHEA:47205)
13. reduced-[NADPH--hemoprotein reductase] + 17beta-estradiol + O2 => H2O + oxidized-[NADPH--hemoprotein reductase] + estriol + H+ (RHEA:47333)
14. 17beta-estradiol + O2 + reduced-[NADPH--hemoprotein reductase] => H2O + H+ + 16beta-hydroxy-17beta-estradiol + oxidized-[NADPH--hemoprotein reductase] (RHEA:47337)
15. reduced-[NADPH--hemoprotein reductase] + cholesterol + O2 => H+ + 25-hydroxycholesterol + H2O + oxidized-[NADPH--hemoprotein reductase] (RHEA:50257)
16. O2 + reduced-[NADPH--hemoprotein reductase] + cholesterol => H+ + oxidized-[NADPH--hemoprotein reductase] + 26-hydroxycholesterol + H2O (RHEA:50265)
17. (5Z,8Z,11Z,14Z,17Z)-eicosapentaenoate + O2 + reduced-[NADPH--hemoprotein reductase] => (17R,18S)-epoxy-(5Z,8Z,11Z,14Z)-eicosatetraenoate + H2O + H+ + oxidized-[NADPH--hemoprotein reductase] (RHEA:39780)
18. 1 (4Z,7Z,10Z,13Z,16Z,19Z)-docosahexaenoate + 1 O2 + 1 FMNH2 => 1 (19R,20S)-epoxy-(4Z,7Z,10Z,13Z,16Z)-docosapentaenoate + 1 H2O + 1 H+ + 1 FMN (RHEA:52121)
19. 1 (4Z,7Z,10Z,13Z,16Z,19Z)-docosahexaenoate + 1 O2 + 1 FMNH2 => 1 FMN + 1 H2O + 1 H+ + 1 (19S,20R)-epoxy-(4Z,7Z,10Z,13Z,16Z)-docosapentaenoate (RHEA:52125)
20. O2 + reduced-[NADPH--hemoprotein reductase] + (5Z,8Z,11Z,14Z)-eicosatetraenoate => (14R,15S)-epoxy-(5Z,8Z,11Z)-eicosatrienoate + oxidized-[NADPH--hemoprotein reductase] + H2O + H+ (RHEA:49861)
21. (5Z,8Z,11Z,14Z)-eicosatetraenoate + reduced-[NADPH--hemoprotein reductase] + O2 => (14S,15R)-epoxy-(5Z,8Z,11Z)-eicosatrienoate + oxidized-[NADPH--hemoprotein reductase] + H+ + H2O (RHEA:49857)
22. 1 O2 + 1 (9Z,12Z)-octadecadienoate + 1 FMNH2 => 1 FMN + 1 H+ + 1 11-hydroxy-(9Z,12Z)-octadecadienoate + 1 H2O (RHEA:52285)
23. 1 (5Z,8Z,11Z,14Z)-eicosatetraenoate + 1 O2 + 1 FMNH2 => 1 H2O + 1 H+ + 1 FMN + 1 7-hydroxy-(5Z,8Z,11Z,14Z)-eicosatetraenoate (RHEA:52289)
24. 1 (5Z,8Z,11Z,14Z)-eicosatetraenoate + 1 FMNH2 + 1 O2 => 1 H+ + 1 FMN + 1 13-hydroxy-(5Z,8Z,11Z,14Z)-eicosatetraenoate + 1 H2O (RHEA:52293)
25. 1 (5Z,8Z,11Z,14Z)-eicosatetraenoate + 1 FMNH2 + 1 O2 => 1 FMN + 1 H+ + 1 10-hydroxy-(5Z,8Z,11Z,14Z)-eicosatetraenoate + 1 H2O (RHEA:52297)
26. 1 anandamide + 1 O2 + 1 FMNH2 => 1 N-(8,9-epoxy-5Z,11Z,14Z-eicosatrienoyl)-ethanolamine + 1 H2O + 1 H+ + 1 FMN (RHEA:53141)
27. 1 FMNH2 + 1 O2 + 1 anandamide => 1 H+ + 1 H2O + 1 FMN + 1 N-(11,12-epoxy-5Z,8Z,14Z-eicosatrienoyl)-ethanolamine (RHEA:53145)
28. 1 O2 + 1 anandamide + 1 FMNH2 => 1 FMN + 1 N-(14,15-epoxy-5Z,8Z,11Z-eicosatrienoyl)-ethanolamine + 1 H2O + 1 H+ (RHEA:53149)
29. 1 anandamide + 1 FMNH2 + 1 O2 => 1 H2O + 1 N-(5,6-epoxy-8Z,11Z,14Z-eicosatrienoyl)-ethanolamine + 1 FMN + 1 H+ (RHEA:53157)
30. 1 17beta-hydroxy-5alpha-androstan-3-one + 1 O2 + 1 FMNH2 => 1 FMN + 1 H2O + 1 H+ + 1 17beta,18-dihydroxy-3-oxo-5alpha-androstanone (RHEA:53213)
31. 1 O2 + 1 FMNH2 + 1 17beta-hydroxy-5alpha-androstan-3-one => 1 FMN + 1 H+ + 1 H2O + 1 17beta,19-dihydroxy-3-oxo-5alpha-androstanone (RHEA:53201)
32. 1 FMNH2 + 1 O2 + 1 testosterone => 1 FMN + 1 H+ + 1 1beta-hydroxytestosterone + 1 H2O (RHEA:53261)
33. 1 O2 + 1 testosterone + 1 FMNH2 => 1 2beta-hydroxytestosterone + 1 H2O + 1 H+ + 1 FMN (RHEA:53265)
34. 1 all-trans-retinol + 1 FMNH2 + 1 O2 => 1 H+ + 2 H2O + 1 FMN + 1 All-trans-retinal (RHEA:42093)
35. 1 O2 + 1 FMNH2 + 1 testosterone => 1 H2O + 1 H+ + 1 FMN + 1 11beta,17beta-dihydroxyandrost-4-ene-3-one (RHEA:53445)
36. 1 FMNH2 + 1 cortisol + 1 O2 => 1 H2O + 1 6beta-hydroxycortisol + 1 FMN + 1 H+ (RHEA:55829)
37. 1 O2 + 1 cortisone + 1 FMNH2 => 1 H+ + 1 6beta-hydroxycortisone + 1 FMN + 1 H2O (RHEA:55833)
38. all-trans-retinoate + O2 + reduced [NADPH—hemoprotein reductase] => all-trans-4-hydroxyretinoate + H+ + H2O + oxidized [NADPH—hemoprotein reductase] (RHEA:51985)

Name of this entry: CYP3A4 (Cytochrome P450 3A4, P08684), Homo sapiens.